Pathway figure: Canonical and non-canonical TGFB pathway
Paper: The complexity of TGFβ/activin signaling in regeneration. René Fernando Abarca-Buis, et al. J Cell Commun Signal. 2021 Mar;15(1):7-23. PMC7905009, F1

Caption: Canonical and non-canonical TGFβ pathway. (1, 2) In the presence of ligands, two type I receptors (TβRI) and two type two receptors (TβRII) form the receptor complex. (3) This leads to the activation of TβRI by phosphorylation in their GS domain or in tyrosine (tyr) residues. The coreceptor betaglycan shows high binding affinity for TGFβ isoforms and presents ligands to TβRII. Endoglin is another coreceptor involved in regulation of TGFβ response. (4I) If phosphorylation occurs in the GS domain, the canonical pathway is induced. This consist of activation of the R-Smads Smad2 or Smad3, which form a complex with the co-Smad Smad4, resulting in its internalization to the cell nucleus and its interaction with DNA and other transcriptional comodulators. (4II) The Phosphorylation of tyr residues in TβRI or TβRII results in the activation of noncanonical pathways, e.g., c-Src phosphorylates the tyr residues of TβRII, leading to recruitment and formation of Shc and the Gbr2 complex that activates p38. Activation of TβRI on tyr residues drives ERK activation mediated by Shc. Alternatively, TAK1 is activated by TRAF6-mediated ubiquitination, promoting the activation of the ERK or p38 pathway
